Pegfilgrastim (USAN/INN)
KEGG drug D06889
Also called: Pegfilgrastim (genetical recombination) (JAN); Pegfilgrastim (genetical recombination) [Pegfilgrastim biosimilar 1] (JAN); Pegfilgrastim-cbqv; Pegfilgrastim-bmez; Pegfilgrastim-fpgk; Neulasta (TN); G-lasta (TN); Stimufend (TN); Udenyca (TN)

Properties:
Formula: C849H1347N223O244S9. (C2H4O)n
Type: Peptide
Sequence: MTPLGPASSL PQSFLLKCLE QVRKIQGDGA ALQEKLCATY KLCHPEELVL LGHSLGIPWA PLSSCPSQAL QLAGCLSQLH SGLFLYQGLL QALEGISPEL GPTLDTLQLD VADFATTIWQ QMEELGMAPA LQPTQGAMPA FASAFQRRAG GVLVASHLQS FLEVSYRVLR HLAQP (Disulfide bridge: 37-43, 65-75)

Efficacy:
Antineutropenic, Hematopoietic stimulant, Granulocyte colony stimulating factor (G-CSF)

Diseases:
Febrile neutropenia

Targets:
CSF3R (GCSFR, CD114)

Pathways of the targets:
Cytokine-cytokine receptor interaction (hsa04060)
PI3K-Akt signaling pathway (hsa04151)
JAK-STAT signaling pathway (hsa04630)
Hematopoietic cell lineage (hsa04640)
Pathways in cancer (hsa05200)

Class:
Immunological agent
DG01753  Colony stimulating factor
DG01781  Granulocyte colony stimulating factor (G-CSF)

Classification:
Anatomical Therapeutic Chemical (ATC) classification > L ANTINEOPLASTIC AND IMMUNOMODULATING AGENTS > L03 IMMUNOSTIMULANTS > L03A IMMUNOSTIMULANTS > L03AA Colony stimulating factors > L03AA13 Pegfilgrastim
USP drug classification > Immunological Agents > Immunostimulants > Colony-stimulating Factors > Pegfilgrastim
Therapeutic category of drugs in Japan > 3  Agents affecting metabolism > 33  Blood and body fluid agents > 339  Miscellaneous > 3399  Others
Drug groups > Immunological agent > DG01753  Colony stimulating factor > DG01781  Granulocyte colony stimulating factor (G-CSF)
Drug classes > Immunological agent > DG01753  Colony stimulating factor
Target-based classification of drugs > Signaling molecules and receptors > Cytokine receptors > CSF and other factor receptors > CSF3R (GCSFR, CD114)
New drug approvals in Europe [br08329.html] > European public assessment reports (EPAR) authorised medicine
New drug approvals in Japan [br08318.html] > Drugs with new active ingredients

Comment:
recombinant granulocyte colony stimulating factor (G-CSF)
Therapeutic category: 3399
ATC code: L03AA13
Product: D06889<JP/US>

Cross-references:
CAS: 208265-92-3
PubChem: 49661789
